Dihydromethanophenazine (cpd08702) in ModelSEED biochemistry

formula C37H52N2O, charge 0, mass 540.0; SMILES CC(C)=CCC/C(C)=C/CC/C(C)=C/CC/C(C)=C/CCC(C)CCOc1ccc2c(c1)Nc1ccccc1N2; InChIKey LNCNNIYZOUNGMU-QAAQOENVSA-N

Synonyms: 2-(Dihydropentaprenyloxy)-dihydrophenazine; 2-{[(6E,10E,14E)-3,7,11,15,19-pentamethylicosa-6,10,14,18-tetraen-1-yl]oxy}-5,10-dihydrophenazine

KEGG C11904; MetaCyc DIHYDROMETHANOPHENAZINE; ChEBI 50375

Formed in:
- Methanophenazine + H2 <=> Dihydromethanophenazine (rxn15961, EC 1.12.2.-, 1.12.98.3)
- Methanophenazine + Reduced-Factor-F420 <=> Dihydromethanophenazine + Oxidized-Factor-F420 (rxn24614, EC 1.5.98.3)
- Methanophenazine + reduced coenzyme F420-(gamma-L-Glu)(n) <=> H+ + Dihydromethanophenazine + oxidized coenzyme F420-(gamma-L-Glu)(n) (rxn53759)
Consumed in:
- CoM-S-S-CoB + Dihydromethanophenazine <=> CoM + HTP + Methanophenazine (rxn03126, EC 1.8.98.1)